Ptges3: innate immunity interactions
Curated in InnateDB. Organism: Mus musculus.

- Cleavage reaction involving GZMB and Ptges3 (protein cleavage; GZMB as enzyme, Ptges3 as enzyme target). protease assay, macrophage, ascites, PMID 17283187
- Eed interacts with Ptges3 (physical association). coimmunoprecipitation, stem cell, embryo, PMID 24457600; affinity chromatography technology, PMID 24457600